Smc1a (MGI:MGI:1344345)
Organism: Mus musculus
Type: Gene Ontology causal activity model

Annotated activities:
- Smc1a has chromatin binding; input Nanog; occurs in embryonic stem cell [direct assay: PMID 20720539]
- Smc1a has chromatin binding; input Pou5f1; occurs in embryonic stem cell [direct assay: PMID 20720539]
- Smc1a has chromatin binding [direct assay: PMID 22415368]
- Smc1a has mediator complex binding; occurs in embryonic stem cell [direct assay: PMID 20720539]
- Smc1a acts causally upstream of or within meiotic cell cycle [physical interaction: PMID 12759374]
- Smc1a acts causally upstream of or within stem cell population maintenance (acts on population of epiblast cell) [mutant phenotype: PMID 20720539]